Anthocyanin in modulating oxidative stress and inflammation via PI3K/Akt signaling pathway in obesity
Critical Review on Anti-Obesity Effects of Anthocyanins Through PI3K/Akt Signaling Pathways. Nidesha Randeni, et al. Nutrients. 2025 Apr;17(7). PMC11990295, F7

Role of anthocyanin in modulating oxidative stress and inflammation via PI3K/Akt signaling pathway in obesity. Anthocyanins reduce inflammatory cytokines and reactive oxygen species (ROS), thereby decreasing oxidative stress and modulating the PI3K/Akt signaling pathway. This leads to improved insulin signaling, increased glucose uptake via GLUT4 translocation, and better metabolic regulation, contributing to obesity management

Possible Homo sapiens genes, matched automatically to the figure's text: FZD4, NMUR1, LPAR3, LGR6, MRGPRX3, MRGPRX4, GPR151, OXER1, GPRC6A, MRGPRX1, VN1R17P, GPR166P, GRM1, GRM2, GRM3, GRM4, GRM5, GRM6, GRM7, GRM8, CASR, GABBR1, GABBR2, GPR156, GPR158, GPR179, GPRC5A, GPRC5B, GPRC5C, GPRC5D, IARS1, IRS1, IRS2, IRS4, MAPKAP1, MTOR, RICTOR, MLST8, PDK1, PDPK1, AKT1, AKT2, AKT3, IL6, TNF, TBC1D4, GSK3A, GSK3B, FOXO1, FOXO3, FOXO4, FOXO6, RPTOR, IL1A, IL1B, SLC2A4
